Relations of Homo sapiens ERN2 in Comparative Toxicogenomics Database, through Pathway Commons
This database curates links between chemicals and genes. Its gene-to-gene pairs are inferred by rule, often only because both genes are linked to the same chemical, so the cited papers may not show a direct effect.

ERN2 controls expression of MUC2 [PMID 31170431].
ERN2 has its expression controlled by ERN1 [PMID 31170431].
ERN2 is affected by Arsenic [PMID 18414638, 25304211]; CGP 52608 [PMID 28238834]; Gold [PMID 36057382]; L-BMAA [PMID 29098664]; T-2 toxin [PMID 31170431]; amosite asbestos [PMID 29626692]; aristolochic acid A [PMID 33212167]; benzo[a]pyrene [PMID 27901495, 30157460]; butanal [PMID 26079696]; crocidolite asbestos [PMID 29626692]; quercetin [PMID 30152185]; sodium arsenite [PMID 17350061, 34032870]; urethane [PMID 28818685].
ERN2 is in a complex with RORA.